A KEGG ortholog group

## Functional classification
KEGG Orthology (KO) > Not Included in Pathway or Brite > Poorly characterized > Function unknown

The ortholog described above: uncharacterized protein
KEGG ortholog K07158

## Cross-references
COG: COG1412
